Curated chemical-gene interactions, Comparative Toxicogenomics Database
Organism: Paracentrotus lividus

The compound results in increased expression of mRNA:
- ARS, COX1, CYTB, EBR1, H3F3B, TAK1 (PMID 23212613)
- FGF9/16/20, HSP-1, P16, SPP19L (PMID 25181703)

The compound results in decreased expression of mRNA:
- ND1, ND4, TMSB (PMID 23212613)

The compound affects the expression of mRNA:
- MSP130, SM30A (PMID 25181703)

Interactions in context:
- [the compound co-treated with 1-(2-trifluoromethylphenyl)imidazole] results in decreased expression of HSP-1 mRNA (PMID 25181703)
- [the compound co-treated with 1-(2-trifluoromethylphenyl)imidazole] affects the expression of SM30A mRNA (PMID 25181703)
- [the compound co-treated with 1-(2-trifluoromethylphenyl)imidazole] results in decreased expression of SPP19L mRNA (PMID 25181703)

Effects on cell and tissue processes:
- the compound results in increased positive regulation of p38MAPK cascade, in Embryo, Nonmammalian (PMID 25853276)

Compound: Cadmium Chloride (MeSH D019256)
